Schematic representation of NOS domains and electron transport within the domains
Compressive Force
Activation of the Neuronal Nitric
Oxide Synthase Enzyme. Lalita Shahu, et al. ACS Omega. 2025 Aug 22;10(35). PMC12423791, F1

Schematic representation of NOS domains and electron transport within the domains. (A) Intersubunit electron transport pathway in the active NOS. CaM binds to the linker region between the FMN and heme (oxygenase) domains. Electron transport across the NOS domains via the cofactors (FAD, FMN, and heme) is essential for producing NO at the catalytic heme site. The enzymatic reaction pathway, involving electron transfer and NO synthesis, has been represented by a reaction. Although the reaction proceeds through multiple steps, it is represented here with a single arrow for simplicity. (B) NOS domains organization showing two domains of a subunit

Automatic matches of the figure's words to Homo sapiens gene names (unchecked): ARHGEF12, DECR1, BRCA2, FANCD2, PSEN1, FMN1
